MNXR162672: Sink for 2, 6-Dodecadienoyl Coenzyme A

Reaction: (2E,4E)-decadienoyl-CoA [side 1] = (2E,4E)-decadienoyl-CoA [side 2]
Mass and charge balanced. Transport between compartments.
Compounds:
- (2E,4E)-decadienoyl-CoA (MNXM1104901; chebi:62244), C31H46N7O17P3S, charge -4, SMILES CCCCC/C=C/C=C/C(=O)SCCNC(=O)CCNC(=O)[C@H](O)C(C)(C)COP(=O)([O-])OP(=O)([O-])OC[C@H]1O[C@@H](N2C=NC3=C2N=CN=C3N)[C@H](O)[C@@H]1OP(=O)([O-])[O-]

The same reaction in each source database:
- BiGG SK_decdicoa_c (Sink for 2, 6-Dodecadienoyl Coenzyme A): Decadienoyl Coenzyme A [model boundary] = Decadienoyl Coenzyme A [cytosol]
